D-alanine biosynthesis in Streptococcus pyogenes serotype M6 (strain ATCC BAA-946 / MGAS10394)

Class: Amino-acid biosynthesis

Sub-pathway: D-alanine from L-alanine
Step 1 of 1: Alanine racemase, gene alr (M6_Spy1524), UniProt Q5XAA4, EC 5.1.1.1
  L-alanine = D-alanine [RHEA:20249]
  Cofactors: pyridoxal 5'-phosphate
  Function: Catalyzes the interconversion of L-alanine and D-alanine. May also act on other amino acids.
  Evidence for the pathway: by sequence model
